Possible Homo sapiens genes, matched automatically to the figure's text: ADCY5, ADCY4, ADCY3, RAC1, ADCY9, RHOG, ADCY2, ADCY8, ADCY7, ADCY1, ADCY6, ADCY10, RAC3, RAC2

Caption: Early bifurcation of the Taxol biosynthetic pathway following the 5α-hydroxylation step, and involving the taxoid 13α- (T13OH), 10β- (T10OH), 14β- (T14OH) and presumptive 9α- (T9OH) hydroxylases. The broken arrows indicate subsequent, but as yet undefined, metabolic steps
Paper: Cytochrome P450 oxygenases of Taxol biosynthesis. Rüdiger Kaspera, et al. Phytochem Rev. ;5(2-3):433-444. PMC2901147, Fig. 3
Pathway figure: Early bifurcation of the Taxol biosynthetic pathway following the 5Alpha-hydroxylation step, and involving the taxoid 13Alpha- (T13OH), 10Beta- (T10OH), 14Beta- (T14OH) and presumptive 9Alpha- (T9OH) hydroxylases
